Reaction: D-xylono-1,4-lactone lactonohydrolase
KEGG reaction R02428

## Equation
D-Xylono-1,4-lactone + H2O <=> D-Xylonate

## Compounds
  H2O (C00001, H2O)
  D-Xylonate (C00502, C5H10O6)
  D-Xylono-1,4-lactone (C02753, C5H8O5)

## Substrate-product pairs
  D-Xylonate / D-Xylono-1,4-lactone (RC00537)

## Pathways
  Pentose and glucuronate interconversions (map00040)
  Metabolic pathways (map01100)

## Enzymes
  xylono-1,4-lactonase (EC 3.1.1.68)

## Orthologs
  D-xylono/L-arabinono-1,4-lactonase (xacC, K24443)

## Cross-references
  RHEA: 18344
